# secretogranin-2
KEGG ortholog K25732
Symbol: SCG2

## Genes in model organisms
- Homo sapiens (human): SCG2
- Rattus norvegicus (rat): Scg2
